Novel Insight of CircRNAs in Cervical Cancer: Potential Biomarkers and Therapeutic Target
Novel Insight of CircRNAs in Cervical Cancer: Potential Biomarkers and Therapeutic Target. Maomao Wu, et al. Front Med (Lausanne). 2022;9:759928. PMC9260044, F2

The hsa_circ_0023404 -miR-136-TFCP2-YAP signaling pathway axis.

Automatic matches of the figure's words to Homo sapiens gene names (unchecked): TFCP2, SOX9, FOXM1
